MNXR169766: thiosulfate reductase (cytochrome)

Reaction: 2 Fe(III)-[cytochrome c3] + hydrogen sulfide + sulfite = 2 Fe(II)-[cytochrome c3] + thiosulfate
Not balanced or not checked.
EC numbers: 1.8.2.5 (thiosulfate reductase (cytochrome))

The same reaction in each source database:
- Rhea 51932: 2 Fe(III)-[cytochrome c3] + hydrogen sulfide + sulfite = 2 Fe(II)-[cytochrome c3] + thiosulfate
